Reaction: D-glucose + sn-glycerol 3-phosphate = D-glucose 6-phosphate + glycerol
Mass and charge balanced.
Compounds:
- D-glucose (MNXM1364061; chebi:4167), C6H12O6, charge 0, SMILES OC[C@H]1OC(O)[C@H](O)[C@@H](O)[C@@H]1O
- sn-glycerol 3-phosphate (MNXM66; chebi:57597), C3H7O6P, charge -2, SMILES O=P([O-])([O-])OC[C@H](O)CO
- D-glucose 6-phosphate (MNXM1364111; chebi:61548), C6H11O9P, charge -2, SMILES O=P([O-])([O-])OC[C@H]1OC(O)[C@H](O)[C@@H](O)[C@@H]1O
- glycerol (MNXM89612; chebi:17754), C3H8O3, charge 0, SMILES OCC(O)CO

The same reaction in each source database:
- KEGG: sn-Glycerol 3-phosphate + D-Glucose <=> Glycerol + D-Glucose 6-phosphate
- MetaCyc: sn-glycerol 3-phosphate + D-glucopyranose = glycerol + D-glucopyranose 6-phosphate
- Rhea: sn-glycerol 3-phosphate + D-glucose = D-glucose 6-phosphate + glycerol
- ModelSEED: D-Glucose + Glycerol-3-phosphate = D-glucose-6-phosphate + Glycerol

Names: sn-glycerol-3-phosphate:D-glucose 6-phosphotransferase; sn-Glycerol-3-phosphate:D-glucose 6-phosphotransferase; R00850; glycerol-3-phosphate--glucose phosphotransferase
EC numbers: 2.7.1.142 (glycerol-3-phosphate--glucose phosphotransferase)
Source identifiers: KEGG R00850, MetaCyc 2.7.1.142-RXN, Rhea 21288, ModelSEED rxn00617
MetaNetX MNXR106714
